Pathway figure: Distinct functions of dynamin isoforms in tumorigenesis and their potential as therapeutic targets in cancer
Paper: Distinct functions of dynamin isoforms in tumorigenesis and their potential as therapeutic targets in cancer. Jianghui Meng. Oncotarget. 2017 Jun 20;8(25):41701-41716. PMC5522257, F3
Possible Homo sapiens genes, matched automatically to the figure's text: GSK3B, DNM3, VAV1, RAC1

Caption: In contrast, dynamin 3 has tumor suppressive role. Inhibition or depletion of the Akt/GSK3β signalling pathway will prevent the function of dynamin 1 in lung cancer cells. Moreover, inhibition of dynamin 2 interaction with Vav1 will stop the activation of Rac1, and a method that prevents phosphorylation of PDGFRα-PI3K/SHP-2 will reduce the increased tumor growth and cancer cell invasion in certain types of cancer. Blockage of hypermethylation of DNM3 by some genetic approach or increase of expression of dynamin 3 protein will prevent the tumor development.
